Pathway: L-valine biosynthesis
Organism: Streptococcus gordonii (strain Challis / ATCC 35105 / BCRC 15272 / CH1 / DL1 / V288)

Class: Amino-acid biosynthesis

Sub-pathway: L-valine from pyruvate
Step 2 of 4: Ketol-acid reductoisomerase (NADP(+)), gene ilvC (SGO_0528), UniProt A8AVN4, EC 1.1.1.86
  (2R)-2,3-dihydroxy-3-methylbutanoate + NADP(+) = (2S)-2-acetolactate + NADPH + H(+) [RHEA:22068]
  (2R,3R)-2,3-dihydroxy-3-methylpentanoate + NADP(+) = (S)-2-ethyl-2-hydroxy-3-oxobutanoate + NADPH + H(+) [RHEA:13493]
  Cofactors: Mg(2+)
  Evidence for the pathway: by sequence model
